EPS8: innate immunity interactions
Curated in InnateDB. Organism: Homo sapiens.

- BYSL interacts with EPS8 (physical association). two hybrid, PMID 25416956